Organism: Homo sapiens

Receptors in cell-cell communication lists:
- AMIGO1 (Amphoterin-induced protein 1): listed by NicheNet v1; predicted

Ligand: AMIGO2
Protein name: Amphoterin-induced protein 2